Curated chemical-gene interactions, Comparative Toxicogenomics Database
Organism: Mus musculus

The compound results in increased activity of protein:
- Nr1h3 (PMID 9603267)

Compound: 4,4-dimethylcholesta-8,14,24-trienol (MeSH C100324)
